Reaction: L-lactate:quinone 2-oxidoreductase
KEGG reaction R13684

## Equation
(S)-Lactate + p-Benzoquinone <=> Pyruvate + Hydroquinone
